4-hydroxytetracenomycin A2 (cpd35198) in ModelSEED biochemistry

formula C23H17O9, charge -1, mass 438.39; SMILES COC(=O)c1c(OC)cc2cc3c(O)c4c(c(O)c3c([O-])c2c1C)C(=O)C=C(OC)C4=O; InChIKey MGIUZTXXBGLUPQ-UHFFFAOYSA-M

MetaCyc CPD-19398

Formed in:
- NADPH + O2 + Tetracenomycin A2 => H2O + NADP + 4-hydroxytetracenomycin A2 (rxn41446)
Consumed in:
- O2 + H+ + 4-hydroxytetracenomycin A2 => H2O + tetracenomycin A2 epoxyquinone (rxn43623)